MNXR199998: reaction in the MetaNetX namespace

Reaction: S-adenosyl-L-homocysteine + O-methyl-L-tyrosine + H(+) = S-adenosyl-L-methionine + L-tyrosine
Mass and charge balanced.
Compounds:
- S-adenosyl-L-homocysteine (MNXM1102167; chebi:57856), C14H20N6O5S, charge 0, SMILES NC1=NC=NC2=C1N=CN2[C@@H]1O[C@H](CSCC[C@H]([NH3+])C(=O)[O-])[C@@H](O)[C@H]1O
- O-methyl-L-tyrosine (MNXM168726; chebi:193554), C10H13NO3, charge 0, SMILES COC1=CC=C(C[C@H]([NH3+])C(=O)[O-])C=C1
- H(+) (MNXM1; mnx:PROTON), H, charge 1, SMILES [H+]
- S-adenosyl-L-methionine (MNXM1363767; chebi:59789), C15H23N6O5S, charge 1, SMILES C[S+](CC[C@H]([NH3+])C(=O)[O-])C[C@H]1O[C@@H](N2C=NC3=C2N=CN=C3N)[C@H](O)[C@@H]1O
- L-tyrosine (MNXM76; chebi:58315), C9H11NO3, charge 0, SMILES [NH3+][C@@H](CC1=CC=C(O)C=C1)C(=O)[O-]
EC numbers: 2.1.1

The same reaction in each source database:
- MetaCyc RXN-23362: S-adenosyl-L-methionine + L-tyrosine => S-adenosyl-L-homocysteine + O-methyl-L-tyrosine + H+
